Enalapril
Pan troglodytes, Comparative Toxicogenomics Database, MeSH D004656

Interactions in context:
- Enalapril inhibits the reaction [CYP3A4 protein results in increased oxidation of 7-benzyloxy-4-trifluoromethylcoumarin] (PMID 19299527)
